MIR4297 (Homo sapiens): relations recorded in Comparative Toxicogenomics Database

MIR4297 is affected by benzo[e]pyrene [PMID 30157460]; methapyrilene [PMID 30157460].